NARP-MONOMER (cpd29418) in ModelSEED biochemistry

Consumed in:
- NARP-MONOMER + PHOSPHO-NARQ <=> NARQ-MONOMER + PHOSPHO-NARP (rxn28028)
- NARP-MONOMER + PHOSPHO-NARX <=> NARX-MONOMER + PHOSPHO-NARP (rxn28029)